Complex: ASXL1-PPARG complex
Species: Homo sapiens
Database: CORUM
Description: PPARG interacts with ASXL1 in a ligand(rosiglitazone)-dependent manner. Rosiglitazone-induced transcriptional activity of PPARG is negatively regulated by ASXL1 but positively regulated by ASXL2. Data suggest that the ASXL1-PPARG complex and the ASXL2-PPARG complex fine-tune adipogenesis via differential regulation of PPARG in vivo.
Functions: nucleus; cellular response to hormone stimulus; negative regulation of DNA-templated transcription
Drugs: Using luciferase reporter gene experiments in HEK293 cells, it was shown that rosiglitazone increases the activity of the ASXL1-PPARG complex (PMID: 21047783). However, ASXL1 strongly inhibits the rosiglitazone induction of PPARG transcriptional activity.
Cell line: HEK293 cells
Purification: coimmunoprecipitation; gst pull down
Reference: PMID 21047783

Subunits (2):
- PPARG (peroxisome proliferator activated receptor gamma): Peroxisome proliferator-activated receptor gamma
- ASXL1 (ASXL transcriptional regulator 1): Polycomb group protein ASXL1
